Cytochrome b-c1 complex subunit 9 (QCR9, YGR183C, UniProt P22289); also called Complex III subunit 9, Complex III subunit X, Cytochrome c1 non-heme 7.3 kDa protein, Ubiquinol-cytochrome c reductase complex 7.3 kDa protein

Organism: Saccharomyces cerevisiae S288C
Location: Mitochondrion inner membrane
General function: Involved in protein binding
Specific function: Component of the ubiquinol-cytochrome c reductase complex (complex III or cytochrome b-c1 complex), which is part of the mitochondrial respiratory chain that generates an electrochemical potential coupled to ATP synthesis. The complex couples electron transfer from ubiquinol to cytochrome c. QCR9 is required for formation of a fully functional complex

Gene Ontology:
Component: envelope; organelle envelope; mitochondrial envelope; cell part
Function: hydrogen ion transmembrane transporter activity; ubiquinol-cytochrome-c reductase activity; transporter activity; transmembrane transporter activity; substrate-specific transmembrane transporter activity; ion transmembrane transporter activity; cation transmembrane transporter activity; inorganic cation transmembrane transporter activity; monovalent inorganic cation transmembrane transporter activity
Process: generation of precursor metabolites and energy; metabolic process; electron transport chain; respiratory electron transport chain; cellular metabolic process; mitochondrial electron transport, ubiquinol to cytochrome c

References:
PMID 2174427, PMID 9133739, PMID 9169869, PMID 14562106, PMID 10873857, PMID 11880631